Published model iRS605_fixed: Methane metabolism
Organism: an organism that the file does not name
1 reaction.
The model file names no subsystems; reactions are grouped by the subsystem or pathway that their identifiers have in BiGG, VMH, KEGG or MetaCyc, so a group may be only a fragment of its pathway.

1. formate dehydrogenase, EC 1.2.1.2
   Formate + NAD+ → CO2 + NADH  (cytosol)